MNXR131144: protein-S-isoprenylcysteine O-methyltransferase

Reaction: S-adenosyl-L-homocysteine + N-Acetyl-S-all-trans-geranylgeranyl-L-cysteine methyl ester = N-acetyl-s-geranylgeranyl-l-cysteine + (S)-S-adenosyl-L-methionine
Not balanced or not checked.
Compounds:
- S-adenosyl-L-homocysteine (MNXM1102167; chebi:57856), C14H20N6O5S, charge 0, SMILES NC1=NC=NC2=C1N=CN2[C@@H]1O[C@H](CSCC[C@H]([NH3+])C(=O)[O-])[C@@H](O)[C@H]1O
- N-Acetyl-S-all-trans-geranylgeranyl-L-cysteine methyl ester (MNXM168490; sabiorkM:27461)
- N-acetyl-s-geranylgeranyl-l-cysteine (MNXM1106959; chebi:191062), C25H41NO3S, charge 0, SMILES CC(=O)N[C@@H](CSC/C=C(\C)CC/C=C(\C)CC/C=C(\C)CCC=C(C)C)C(=O)O
- (S)-S-adenosyl-L-methionine (MNXM1363766; chebi:142094), C15H23N6O5S, charge 1, SMILES C[S@@+](CC[C@H]([NH3+])C(=O)[O-])C[C@H]1O[C@@H](N2C=NC3=C2N=CN=C3N)[C@H](O)[C@@H]1O
EC numbers: 2.1.1.100 (protein-S-isoprenylcysteine O-methyltransferase)

The same reaction in each source database:
- SABIO-RK 12191: S-Adenosyl-L-methionine + N-Acetyl-S-all-trans-geranylgeranyl-L-cysteine = S-Adenosyl-L-homocysteine + N-Acetyl-S-all-trans-geranylgeranyl-L-cysteine methyl ester
